DACH1 (dachshund homolog 1 (Drosophila))
Signalling relations curated in SPIKE. Organism: Homo sapiens.

Upstream: SIX1 inhibits (-) DACH1 by transcription regulation [Ozaki 2004, PMID 14695375]
Upstream: SIX1 activates (+) DACH1 by transcription regulation [Bricaud 2006, PMID 17035528]
Interacts with: SIN3A (Y2H) [PMID 17145710]; UBE2I (IP) [PMID 16189514, 16713569]; NAGK (IP) [PMID 16189514]; NCOR1 (Y2H) [PMID 14525983, 17145710]; SMAD3 (Y2H) [PMID 14525983, 17145710]; SMAD4 (Y2H) [PMID 14525983, 17145710]